EC 4.1.3.1: isocitrate lyase (BRENDA) (part 6 of 6)
Reaction: isocitrate = succinate + glyoxylate

Lee, Y.V.; Wahab, H.A.; Choong, Y.S. Potential inhibitors for isocitrate lyase of Mycobacterium tuberculosis and non-M. tuberculosis a summary (2015), BioMed Res. Int., 2015, 895453 .
Organisms: Acinetobacter calcoaceticus, Escherichia coli, Mycobacterium tuberculosis, Neurospora crassa, Pyricularia grisea, Ricinus communis, Vogesella indigofera, Candida albicans
Protein: ICL1 (Q9P8Q7) [Candida albicans]
Natural substrates and products: isocitrate -> succinate + glyoxylate [Escherichia coli, Neurospora crassa, Acinetobacter calcoaceticus, Mycobacterium tuberculosis, Ricinus communis, Pyricularia grisea, Vogesella indigofera, Candida albicans]
Inhibitors (-): (2R,3R,4S,6E)-2-amino-1,3-dihydroxy-16-methylheptadec-6-en-4-yl hydrogen sulfate [Candida albicans]; (2S,7E)-9-(2,5-dihydroxyphenyl)-7-methyl-1-[(1S,4aS,8aS)-2,5,5,8a-tetramethyl-1,4,4a,5,6,7,8,8a-octahydronaphthalen-1-yl]non-7-en-2-yl sulfate [Pyricularia grisea]; (5bR,7aS,11aR,11bS,13R,13aS,13bS)-1-hydroxy-11a-(hydroxymethyl)-5b,8,8,13a-tetramethyl-1,3,5,5a,5b,6,7,7a,8,9,10,11,11a,11b,12,13,13a,13b-octadecahydrochryseno[1,2-c]furan-13-yl acetate [Candida albicans]; (5bR,7aS,11aS,11bR,13R,13aS,13bR)-1-methoxy-5b,8,8,11a,13a-pentamethyl-3-oxo-1,3,5,5a,5b,6,7,7a,8,9,10,11,11a,11b,12,13,13a,13b-octadecahydrochryseno[1,2-c]furan-13-yl acetate [Candida albicans]; (5Z)-4-(3,5-dibromo-4-hydroxyphenyl)-3-[(S)-(3,5-dibromo-4-methoxyphenyl)(hydroxy)methyl]-5-(3-methoxybenzylidene)furan-2(5H)-one [Candida albicans]; (5Z)-4-(3-bromo-4-hydroxyphenyl)-3-(3,5-dibromo-4-hydroxybenzoyl)-5-[(2,4-dibromo-3-hydroxyphenyl)methylidene]furan-2(5H)-one [Candida albicans]; 1-(3-methoxyphenyl)-2,3,4,4a,9,9a-hexahydro-1H-b-carboline [Candida albicans]; 1-(5-hydroxy-1H-indol-3-yl)-2-(6-hydroxy-1H-indol-3-yl)ethane-1,2-dione (i.e. hyrtiosin B) [Candida albicans]; 1-cyclopropyl-6-fluoro-7-[4-([(3Z)-3-[2-(methoxycarbamothioyl)hydrazinylidene]-5-methyl-2-oxo-2,3-dihydro-1H-indol-1-yl]methyl)piperazin-1-yl]-4-oxo-1,4-dihydroquinoline-3-carboxylic acid [Mycobacterium tuberculosis]; 1-ethyl-4-hydroxy-2-oxo-N'-tridecanoyl-1,2,3,4-tetrahydroquinoline-3-carbohydrazide [Mycobacterium tuberculosis]; 2,5-dichloro-3-[(3E)-4-chloro-3-methylbut-3-en-1-yn-1-yl]-6-hydroxycyclohexa-2,5-diene-1,4-dione [Acinetobacter calcoaceticus, Neurospora crassa, Ricinus communis]; 2-(4-hydroxyphenyl)-1-(5H-pyrido[4,3-b]indol-3-yl)ethan-1-one [Candida albicans]; 2-methylidenebutanedioic acid (i.e. itaconate) [Vogesella indigofera]; 3-Bromopyruvate [Escherichia coli]; 3-nitropropanoate [Vogesella indigofera]; 4,4'-(hexane-1,1-diyl)bis(6-bromobenzene-1,3-diol) [Candida albicans]; 4,4'-methylenebis(5,6-dibromobenzene-1,2-diol) [Pyricularia grisea]; 4-cyclopropyl-6-[3,5-dimethyl-4-(4-nitro-2-oxobutyl)piperazin-1-yl]-7-fluoro-5-methoxy-1-oxo-1,4,7,8-tetrahydronaphthalene-2-carboxylic acid [Mycobacterium tuberculosis]; 4-[2-hydroxy-2-(5H-pyrido[4,3-b]indol-3-yl)ethyl]phenol [Candida albicans]; 4-[[1-(4-chlorophenyl)-5-(6-methoxynaphthalen-2-yl)-3-oxopentyl]amino]benzoic acid [Mycobacterium tuberculosis]; 5-bromo-2-[[4-(trifluoromethyl)phenyl]carbamoyl]phenyl N-prop-1-en-2-yl-L-phenylalaninate [Mycobacterium tuberculosis]; 5-chloro-2-[[4-(trifluoromethyl)phenyl]carbamoyl]phenyl pyrazine-2-carboxylate [Mycobacterium tuberculosis]; 5-nitro-N'-[(E)-(5-nitrofuran-2-yl)methylidene]furan-2-carbohydrazide [Mycobacterium tuberculosis]; 7-[3,5-dimethyl-4-[(5-nitro-2,6-dioxohexahydropyrimidin-4-yl)carbonyl]piperazin-1-yl]-1-ethyl-6,8-difluoro-4-oxo-1,4-dihydroquinoline-3-carboxylic acid [Mycobacterium tuberculosis]; Bahamaolide A [Candida albicans]; bis(2,3-dibromo-4,5-dihydroxyphenyl)methanone [Candida albicans]; DNAzyme [Mycobacterium tuberculosis]; methyl 2-[bis(3,5-dibromo-4-hydroxyphenyl)methylidene]-4-(3,5-dibromo-4-hydroxyphenyl)-5-oxo-2,5-dihydrofuran-3-carboxylate [Candida albicans]; sodium 2,3-dihydroxypropyl (2R)-3-[[10-(2-hexylcyclopropyl)decanoyl]oxy]-2-hydroxypropyl phosphate [Candida albicans]
Names used: ICL [Escherichia coli, Neurospora crassa, Acinetobacter calcoaceticus, Mycobacterium tuberculosis, Ricinus communis, Pyricularia grisea, Vogesella indigofera, Candida albicans]

Hayashi, T.; Matsuzaki, W.; Takada, Y. Characterization of chimeric and mutated isocitrate lyases of a mesophilic nitrogen-fixing bacterium, Azotobacter vinelandii, and a psychrophilic bacterium, Colwellia maris (2014), Biosci. Biotechnol. Biochem., 78, 195-201 .
Organisms: Azotobacter vinelandii, Colwellia maris
Protein: icl (Q93R40) [Colwellia maris]
Natural substrates and products: isocitrate -> succinate + glyoxylate [Azotobacter vinelandii, Colwellia maris]
Names used: ICL [Azotobacter vinelandii, Colwellia maris]

Shukla, H.; Kumar, R.; Sonkar, A.; Mitra, K.; Akhtar, M.S.; Tripathi, T. Salt-regulated reversible fibrillation of Mycobacterium tuberculosis isocitrate lyase Concurrent restoration of structure and activity (2017), Int. J. Biol. Macromol., 104, 89-96 .
Organisms: Mycobacterium tuberculosis
Natural substrates and products: isocitrate -> succinate + glyoxylate
Subunits: homotetramer
Molecular weight: 200000 Da (gel filtration)
Names used: ICL

Jeon, J.M.; Lee, H.I.; Sadowsky, M.J.; Sugawara, M.; Chang, W.S. Characterization of a functional role of the Bradyrhizobium japonicum isocitrate lyase in desiccation tolerance (2015), Int. J. Mol. Sci., 16, 16695-16709 .
Organisms: Bradyrhizobium japonicum, Bradyrhizobium japonicum USDA110
Natural substrates and products: isocitrate -> succinate + glyoxylate [Bradyrhizobium japonicum, Bradyrhizobium japonicum USDA110]
Subunits: x * 65000, SDS-PAGE [Bradyrhizobium japonicum]
Cloning: expressed in Escherichia coli RIL(DE3) cells [Bradyrhizobium japonicum]
Purification: Ni-NTA column chromatography [Bradyrhizobium japonicum]
Names used: AceA [Bradyrhizobium japonicum]; ICL [Bradyrhizobium japonicum]

Lee, Y.V.; Choi, S.B.; Wahab, H.A.; Choong, Y.S. Active site flexibility of Mycobacterium tuberculosis isocitrate lyase in dimer form (2017), J. Chem. Inf. Model., 57, 2351-2357 .
Organisms: Mycobacterium tuberculosis
Natural substrates and products: isocitrate -> succinate + glyoxylate
Names used: ICL

Eprintsev, A.T.; Fedorin, D.N.; Salnikov, A.V.; Igamberdiev, A.U. Expression and properties of the glyoxysomal and cytosolic forms of isocitrate lyase in Amaranthus caudatus L (2015), J. Plant Physiol., 181, 1-8 .
Organisms: Amaranthus caudatus
Protein: cultivar Kinelskiy 254
Natural substrates and products: isocitrate <=> succinate + glyoxylate
Substrates and products: DL-isocitrate <=> succinate + glyoxylate
Metals and ions: Mg2+ (isoform ICL1 is activated 3fold by 5 mM Mg2+); Mn2+ (isoform ICL2 is activated 3fold by 5 mM Mn2+); isoform ICL2 is not activated by Mg2+. Ca2+and K+ reveal no marked effect on both isoforms of the enzyme
Inhibitors (-): Cu2+ (isoforms ICL1 and ICL2 are 60-80% inhibited by 5 mM Cu2+); Fe2+ (isoforms ICL1 and ICL2 are 30% inhibited by 5 mM Fe2+); Mg2+ (isoform ICL2 is 20% inhibited by 5 mM Mg2+); Mn2+ (isoform ICL1 is 40% inhibited by 5 mM Mn2+); Zn2+ (isoforms ICL1 and ICL2 are 60-80% inhibited by 5 mM Zn2+)
KM: 0.045 mM for DL-isocitrate (isoform ICL1, with 5 mM MgCl2, at pH 7.5 and 25°C); 0.063 mM for DL-isocitrate (isoform ICL2, with 5 mM MgCl2, at pH 7.5 and 25°C)
Specific activity: 0.024 µmol/min/mg (isoform ICL2, at pH 6.5 and 25°C); 0.03 µmol/min/mg (isoform ICL1, with 5 mM MnCl2, at pH 6.5 and 25°C); 0.035 µmol/min/mg (isoform ICL2, with 5 mM MnCl2, at pH 6.5 and 25°C); 0.48 µmol/min/mg (isoform ICL1, at pH 6.5 and 25°C)
Function: metabolism (the function of isoform ICL1 is related to the glyoxylate cycle while isoform ICL2 functions independently from the glyoxylate cycle and interconverts organic acids in the cytosol)
Expression: up-regulated (the highest isoform ICL1 activity is observed on the 3rd day of germination; then the activity and expression of the corresponding gene decreases, while the activity of isoform ICL2 and gene expression increases to the 7th day of germination and then remains at the same level)
Localisation: cytosol (isoform ICL2); glyoxysome (isoform ICL1)
Source tissue: seedling
pH optimum: 6.5 (isoform ICL2); 7.5 (isoform ICL1)
Purification: ammonium sulfate precipitation, DEAE cellulose column chromatography, and Sephadex G-25 gel filtration
Names used: D-threo-isocitrate: glyoxylate lyase; ICL1 (isoform); ICL2 (isoform)

Famiani, F.; Paoletti, A.; Battistelli, A.; Moscatello, S.; Chen, Z.H.; Leegood, R.C.; Walker, R.P. Phosphoenolpyruvate carboxykinase, pyruvate orthophosphate dikinase and isocitrate lyase in both tomato fruits and leaves, and in the flesh of peach and some other fruits (2016), J. Plant Physiol., 202, 34-44 .
Organisms: Capsicum annuum, Solanum lycopersicum
Protein: cultivar World Beater [Capsicum annuum]; cultivar Moneymaker [Solanum lycopersicum]
Natural substrates and products: isocitrate -> succinate + glyoxylate [Solanum lycopersicum, Capsicum annuum]
Function: metabolism (the enzyme is an essential component of the glyoxylate cycle) [Solanum lycopersicum, Capsicum annuum]
Source tissue: fruit [Solanum lycopersicum, Capsicum annuum]; leaf [Solanum lycopersicum]
Names used: ICL [Solanum lycopersicum, Capsicum annuum]

Park, Y.; Cho, Y.; Lee, Y.H.; Lee, Y.W.; Rhee, S. Crystal structure and functional analysis of isocitrate lyases from Magnaporthe oryzae and Fusarium graminearum (2016), J. Struct. Biol., 194, 395-403 .
Organisms: Fusarium graminearum, Pyricularia oryzae
Protein: ICL1 (Q4HYR2) [Fusarium graminearum]; ICL1 (P0CT06) [Pyricularia oryzae]
Natural substrates and products: isocitrate -> succinate + glyoxylate [Fusarium graminearum, Pyricularia oryzae]
KM: 0.5287 mM for isocitrate (wild type enzyme, at pH 7.0 and 37°C) [Pyricularia oryzae]; 0.5287 mM for isocitrate (mutant enzyme T534A, at pH 7.0 and 37°C) [Pyricularia oryzae]; 0.5433 mM for isocitrate (mutant enzyme T534V, at pH 7.0 and 37°C) [Pyricularia oryzae]
kcat: 4.4 s-1 for isocitrate (mutant enzyme T534A, at pH 7.0 and 37°C) [Pyricularia oryzae]; 15.9 s-1 for isocitrate (mutant enzyme T534V, at pH 7.0 and 37°C) [Pyricularia oryzae]; 17.6 s-1 for isocitrate (wild type enzyme, at pH 7.0 and 37°C) [Pyricularia oryzae]
Variants: C215A (inactive) [Pyricularia oryzae]; C215S (inactive) [Pyricularia oryzae]; E206A (inactive) [Pyricularia oryzae]; E405A (inactive) [Pyricularia oryzae]; N433A (inactive) [Pyricularia oryzae]; R252A (inactive) [Pyricularia oryzae]; R252K (inactive) [Pyricularia oryzae]; T524V (the mutant shows increased Km and reduced kcat values compared to the wild type enzyme) [Pyricularia oryzae]; T534A (the mutant shows reduced Km and kcat values compared to the wild type enzyme) [Pyricularia oryzae]
Subunits: homotetramer (x-ray crystallography) [Fusarium graminearum, Pyricularia oryzae]
Crystal structure: complexed with Mn2+ and malonate, sitting drop vapor diffusion method, using 2.4 M sodium malonate [Fusarium graminearum]; ligand-free form and as a complex with Mg2+, glyoxylate, and glycerol, sitting drop vapor diffusion method, using 0.2 M sodium malonate and 20% (w/v) PEG 3350 or 0.2 M potassium sodium tartrate and 10% (v/v) glycerol [Pyricularia oryzae]
Cloning: expressed in Escherichia coli BL21(DE3) cells [Fusarium graminearum, Pyricularia oryzae]
Purification: Ni-NTA column chromatography and Superdex 200 gel filtration [Fusarium graminearum, Pyricularia oryzae]
Names used: ICL [Fusarium graminearum, Pyricularia oryzae]

Gruendel, M.; Knoop, H.; Steuer, R. Activity and functional properties of the isocitrate lyase in the cyanobacterium Cyanothece sp. PCC 7424 (2017), Microbiology, 163, 731-744 .
Organisms: Gloeothece citriformis PCC 7424
Natural substrates and products: isocitrate -> succinate + glyoxylate
Substrates and products: DL-isocitrate -> succinate + glyoxylate
Metals and ions: Mg2+ (required, in the absence of Mg2+, no enzymatic activity is measured)
Inhibitors (-): phosphoenolpyruvate (90% inhibition at 2 mM); succinate (90% inhibition at 5 mM)
KM: 0.06 mM for DL-isocitrate (at pH 7.4 and 25°C)
Expression: up-regulated (enzyme activity is induced under alternating day/night cycles)
Subunits: x * 54000, SDS-PAGE; x * 54500, calculated from amino acid sequence
Stability: freezing and thawing reduce the enzyme activity significantly
Storage: 4°C, 50 mM Tris/HCl pH 7.5, 150 mM NaCl, 1 mM EDTA, 1 mM dithiothreitol, few days, the enzyme remains stable
Cloning: expressed in Escherichia coli BL21(DE3) cells
Purification: glutathione agarose column chromatography
Names used: ICL

Liu, J.; Wang, Q.L.; Chang, Q.; Han, L.N.; Pei, G.L.; Xue, Y.Q.; Jia, L.M.; Zhang, K.; Duan, Y.Y.; Kang, Z.S. Isocitrate lyase is required for urediniospore germination of Puccinia striiformis f. sp. tritici (2014), Mol. Biol. Rep., 41, 7797-7806 .
Organisms: Puccinia striiformis f. sp. tritici, Puccinia striiformis f. sp. tritici CYR32
Natural substrates and products: isocitrate -> succinate + glyoxylate [Puccinia striiformis f. sp. tritici, Puccinia striiformis f. sp. tritici CYR32]
Inhibitors (-): 3-nitropropionate (nearly complete inhibition at 6 mM) [Puccinia striiformis f. sp. tritici]
Function: physiological function (the enzyme plays a key role during Puccinia striiformis f. sp. tritici germination) [Puccinia striiformis f. sp. tritici]
Expression: down-regulated (in planta, ICL1 expression is continuously down-regulated upon germination. During the later stages of the infection of wheat, the level of ICL1 expression is extremely low) [Puccinia striiformis f. sp. tritici]
Source tissue: uredospore [Puccinia striiformis f. sp. tritici]
Subunits: x * 59668, calculated from amino acid sequence [Puccinia striiformis f. sp. tritici]
pI: 6.4 (calculated from amino acid sequence) [Puccinia striiformis f. sp. tritici]
Cloning: expressed in Saccharomyces cerevisiae [Puccinia striiformis f. sp. tritici]
Names used: ICL1 [Puccinia striiformis f. sp. tritici]

Nandakumar, M.; Nathan, C.; Rhee, K.Y. Isocitrate lyase mediates broad antibiotic tolerance in Mycobacterium tuberculosis (2014), Nat. Commun., 5, 4306 .
Organisms: Mycobacterium tuberculosis, Mycobacterium tuberculosis H37Rv
Natural substrates and products: isocitrate -> succinate + glyoxylate [Mycobacterium tuberculosis, Mycobacterium tuberculosis H37Rv]
Function: malfunction (enzyme-deficient Mycobacterium tuberculosis strains are significantly more susceptible than wild type to the antibiotics isoniazid, rifampicin, and streptomycin) [Mycobacterium tuberculosis]
Names used: ICL [Mycobacterium tuberculosis]

Park, S.; Lee, Y.; Won, H.; Oh, K.; Lee, H. Indole alkaloids from tropical sponge Hyrtios sp. as isocitrate lyase inhibitors (2018), Nat. Prod. Commun., 13, 683-685 .
Organisms: Candida albicans
Natural substrates and products: isocitrate -> succinate + glyoxylate
Inhibitors (-): 3,4-dihydrohyrtiosulawesine; beta-ketoserotonin
IC50: 0.0929 mM for 3,4-dihydrohyrtiosulawesine (pH and temperature not specified in the publication)
Names used: ICL

Shukla, H.; Shukla, R.; Sonkar, A.; Pandey, T.; Tripathi, T. Distant Phe345 mutation compromises the stability and activity of Mycobacterium tuberculosis isocitrate lyase by modulating its structural flexibility (2017), Sci. Rep., 7, 1058 .
Organisms: Mycobacterium tuberculosis, Mycobacterium tuberculosis H37Rv
Protein: icl (P9WKK7) [Mycobacterium tuberculosis, Mycobacterium tuberculosis H37Rv]
Natural substrates and products: isocitrate -> succinate + glyoxylate [Mycobacterium tuberculosis, Mycobacterium tuberculosis H37Rv]
Substrates and products: threo-DL-isocitrate -> succinate + glyoxylate [Mycobacterium tuberculosis, Mycobacterium tuberculosis H37Rv]
Variants: F345A (the mutation leads to complete loss of the enzyme activity, compromises the enzyme stability, and modulates the structural dynamics and flexibility of the protein) [Mycobacterium tuberculosis]
Subunits: homotetramer [Mycobacterium tuberculosis]
Molecular weight: 200000 Da (gel filtration) [Mycobacterium tuberculosis]
Names used: ICL [Mycobacterium tuberculosis]